MNXR101680: Manganese transport via ABC system

Reaction: H(+) [side 1] + Mn(2+) [side 1] + ADP [side 1] + phosphate [side 1] = Mn(2+) [side 2] + ATP [side 1] + H2O [side 1]
Mass and charge balanced. Transport between compartments.
Compounds:
- H(+) (MNXM1; mnx:PROTON), H, charge 1, SMILES [H+]
- Mn(2+) (MNXM2255; chebi:29035), Mn, charge 2, SMILES [Mn+2]
- ADP (MNXM40333; chebi:456216), C10H12N5O10P2, charge -3, SMILES NC1=NC=NC2=C1N=CN2[C@@H]1O[C@H](COP(=O)([O-])OP(=O)([O-])[O-])[C@@H](O)[C@H]1O
- phosphate (MNXM9; chebi:43474), HO4P, charge -2, SMILES [H]OP(=O)([O-])[O-]
- ATP (MNXM3; chebi:30616), C10H12N5O13P3, charge -4, SMILES NC1=NC=NC2=C1N=CN2[C@@H]1O[C@H](COP(=O)([O-])OP(=O)([O-])OP(=O)([O-])[O-])[C@@H](O)[C@H]1O
- H2O (WATER; mnx:WATER), H2O, charge 0, SMILES [H]O[H]
EC numbers: 3.6.3.35 (Transferred entry: 7.2.2.5); 3.A.1.15.-; 7.2.2.5 (ABC-type Mn(2+) transporter); 7.2.2.c

The same reaction in each source database:
- BiGG MNabc (Manganese transport via ABC system): ADP C10H12N5O10P2 [cytosol] + H+ [cytosol] + Manganese [cytosol] + Phosphate [cytosol] = ATP C10H12N5O13P3 [cytosol] + H2O H2O [cytosol] + Manganese [extracellular]
- BiGG MNabc_1 (Manganese Mn2 transport via ABC system periplasm): ADP C10H12N5O10P2 [cytosol] + H+ [cytosol] + Manganese [cytosol] + Phosphate [cytosol] = ATP C10H12N5O13P3 [cytosol] + H2O H2O [cytosol] + Manganese [periplasm]
- MetaCyc 3.6.3.35-RXN: ATP [inside] + H2O [inside] + Mn2+ [outside] => ADP [inside] + phosphate [inside] + H+ [inside] + Mn2+ [inside]
- ModelSEED rxn05149 (ABC-type manganese permease complex; 3.6.3.35-RXN.ce; ATP phosphohydrolase (manganese-importing); Manganese-ABC transport; manganese transport via ABC system; manganese-transporting ATPase): H2O [inside] + ATP [inside] + Mn2+ [outside] = ADP [inside] + Phosphate [inside] + Mn2+ [inside] + H+ [inside]
- VMH MNabc: Water [cytosol] + ATP [cytosol] + Mn2+ [extracellular] => h [cytosol] + ADP [cytosol] + hydrogenphosphate [cytosol] + Mn2+ [cytosol]
- VMH MNabcpp: Water [cytosol] + ATP [cytosol] + Mn2+ [periplasm] => h [cytosol] + ADP [cytosol] + hydrogenphosphate [cytosol] + Mn2+ [cytosol]
